Regulon: HexR regulon
Species: Neisseria meningitidis MC58
Database: RegPrecise 3
Biological process: Central carbohydrate metabolism
Effector: 2-keto-3-deoxy-6-phosphogluconate
Regulator family: RpiR
Regulator locus tag: NMB1389
Regulog: HexR - Various betaproteobacteria
Regulator type: Transcription factor
Regulation mode: repressor (activator)
Size: 10 genes in 4 operons
Method: comparative genomics reconstruction; positions are relative to the first gene's start codon

Regulated operons:
Operon zwf-pgl-glk-hexR-pgi
  Sites: GTGTTATTATAGTACAA at -293 (score 4.6); TTGTAATTTTGTTACAA at -273 (score 4.5); GTGTAGTATTACTACTC at -117 (score 6)
  zwf (NMB1392): Glucose-6-phosphate 1-dehydrogenase (EC 1.1.1.49)
  pgl (NMB1391): 6-phosphogluconolactonase (EC 3.1.1.31), eukaryotic type
  glk (NMB1390): Glucokinase (EC 2.7.1.2)
  hexR (NMB1389): Central carbohydrate metabolism transcription regulator HexR, RpiR family
  pgi (NMB1388): Glucose-6-phosphate isomerase (EC 5.3.1.9)
Operon edd-eda
  Sites: GAGTAGTAATACTACAC at -467 (score 6); TTGTAACAAAATTACAA at -311 (score 4.5); TTGTACTATAATAACAC at -291 (score 4.6)
  edd (NMB1393): Phosphogluconate dehydratase (EC 4.2.1.12)
  eda (NMB1394): 2-dehydro-3-deoxyphosphogluconate aldolase (EC 4.1.2.14)
Operon gntU-gntK
  Site: TTGTACTTTTATTACAG at -32 (score 4.9)
  gntU (NMB2027): Low-affinity gluconate/H+ symporter GntU
  gntK (NMB2028): Gluconokinase (EC 2.7.1.12)
Operon tal
  Site: CTGTAATAAAACTACCC at -81 (score 4.8)
  tal (NMB0351): Transaldolase (EC 2.2.1.2)
